D-alanine biosynthesis in Clostridium tetani (strain Massachusetts / E88)

Class: Amino-acid biosynthesis

Sub-pathway: D-alanine from L-alanine
Step 1 of 1: Alanine racemase, gene alr (CTC_02513), UniProt Q890X1, EC 5.1.1.1
  L-alanine = D-alanine [RHEA:20249]
  Cofactors: pyridoxal 5'-phosphate
  Evidence for the pathway: by sequence model
